BioModels BIOMD0000000164: SmithAE2002_RanTransport

Organism: Mammalia
Publication: PMID 11799242
Annotated as: GO:0031291, GO:0006913

The model reproduces the compartmental model for Ran transport as depicted in Fig 3 of the paper. Model reproduced using MathSBML.

Compartments: Cytosol (size 1); EC (size 1.40845); Nucleus (size 0.408451); Nuc_membrane (size 0.24507); PM (size 1.40845)

Species
- Carrier_Cytosol [Cytosol]: initial 11.8953
- Carrier_RanGTP_Cytosol [Cytosol]: initial 0.00182967; CHEBI:15996; UniProt P62826 RAN; KEGG C00044
- RanGAP_Cytosol [Cytosol]: initial 0.5
- RanBP1_Cytosol [Cytosol]: initial 2.91577
- RanBP1_Carrier_RanGTP_Cytosol [Cytosol]: initial 0.0842266; CHEBI:15996; UniProt P62826 RAN; KEGG C00044
- NTF2_Nucleus [Nucleus]: initial 0.560889; UniProt P61970 NUTF2
- RanGDP_Nucleus [Nucleus]: initial 0.046685; UniProt P62826 RAN; KEGG C00035; CHEBI:17552
- RCC1_Nucleus [Nucleus]: initial 0.4
- RanGTP_Nucleus [Nucleus]: initial 0.0118032; CHEBI:15996; UniProt P62826 RAN; KEGG C00044
- NTF2_RanGDP_Nucleus [Nucleus]: initial 0.939111; UniProt P62826 RAN; UniProt P61970 NUTF2; KEGG C00035; CHEBI:17552
- Carrier_Nucleus [Nucleus]: initial 10.8211
- RanGDP_Cytosol [Cytosol]: initial 1.75546; UniProt P62826 RAN; KEGG C00035; CHEBI:17552
- Carrier_RanGTP_Nucleus [Nucleus]: initial 11.5694; CHEBI:15996; UniProt P62826 RAN; KEGG C00044
- NTF2_RanGDP_Cytosol [Cytosol]: initial 1.47618; UniProt P61970 NUTF2; UniProt P62826 RAN; KEGG C00035; CHEBI:17552
- FRanGTP_Cytosol [Cytosol]: initial 0; CHEBI:15996; UniProt P62826 RAN; KEGG C00044
- FCarrier_RanGTP_Cytosol [Cytosol]: initial 0; CHEBI:15996; UniProt P62826 RAN; KEGG C00044
- FRanGDP_Cytosol [Cytosol]: initial 1; UniProt P62826 RAN; KEGG C00035; CHEBI:17552
- FNTF2_RanGDP_Cytosol [Cytosol]: initial 0; UniProt P61970 NUTF2; UniProt P62826 RAN; KEGG C00035; CHEBI:17552
- FRanBP1_Carrier_RanGTP_Cytosol [Cytosol]: initial 0; CHEBI:15996; UniProt P62826 RAN; KEGG C00044
- FCarrier_RanGTP_Nucleus [Nucleus]: initial 0; CHEBI:15996; UniProt P62826 RAN; KEGG C00044
- FRanGDP_Nucleus [Nucleus]: initial 0; UniProt P62826 RAN; KEGG C00035; CHEBI:17552
- FNTF2_RanGDP_Nucleus [Nucleus]: initial 0; UniProt P61970 NUTF2; UniProt P62826 RAN; KEGG C00035; CHEBI:17552
- FRanGTP_Nucleus [Nucleus]: initial 0; CHEBI:15996; UniProt P62826 RAN; KEGG C00044
- NTF2_Cytosol [Cytosol]: initial 0.0238218; UniProt P61970 NUTF2
- Pipet_Cytosol [Cytosol]: initial 0
- RanGTP_Cytosol [Cytosol]: initial 0; CHEBI:15996; UniProt P62826 RAN; KEGG C00044

Reactions
1. Carrier FRanGTP binding: Carrier_Cytosol [Cytosol] + FRanGTP_Cytosol [Cytosol] <=> FCarrier_RanGTP_Cytosol [Cytosol]
   rate = (Kon_Carrier_RanGTP_binding * Carrier_Cytosol * FRanGTP_Cytosol + -Koff_Carrier_RanGTP_binding * FCarrier_RanGTP_Cytosol) * Cytosol
   with Kon_Carrier_RanGTP_binding = 0 1000*dimensionless metre^3 mole^-1 second^-1, Koff_Carrier_RanGTP_binding = 0 second^-1
2. FRanGTP dephosphorylation: FRanGTP_Cytosol [Cytosol] <=> FRanGDP_Cytosol [Cytosol]
   modifier: RanGAP_Cytosol [Cytosol] (raises the rate)
   rate = Vmax_RanGTP_dephosphorylation_FRanGTP_dephosphorylation * FRanGTP_Cytosol * 1 / (Km_RanGTP_dephosphorylation + FRanGTP_Cytosol) * Cytosol
   with Km_RanGTP_dephosphorylation = 0.43 0.001*dimensionless metre^-3 mole
   GO:0016311
3. dephosphorylationF: FRanBP1_Carrier_RanGTP_Cytosol [Cytosol] <=> FRanGDP_Cytosol [Cytosol] + RanBP1_Cytosol [Cytosol] + Carrier_Cytosol [Cytosol]
   modifier: RanGAP_Cytosol [Cytosol] (raises the rate)
   rate = Vmax_dephosphorylation_dephosphorylationF * FRanBP1_Carrier_RanGTP_Cytosol * 1 / (Km_dephosphorylation + FRanBP1_Carrier_RanGTP_Cytosol) * Cytosol
   with Km_dephosphorylation = 0.43 0.001*dimensionless metre^-3 mole
   GO:0016311
4. FRanGTP Carrier binding: Carrier_Nucleus [Nucleus] + FRanGTP_Nucleus [Nucleus] <=> FCarrier_RanGTP_Nucleus [Nucleus]
   rate = (Kon_RanGTP_Carrier_binding * Carrier_Nucleus * FRanGTP_Nucleus + -Koff_RanGTP_Carrier_binding * FCarrier_RanGTP_Nucleus) * Nucleus
   with Kon_RanGTP_Carrier_binding = 100 1000*dimensionless metre^3 mole^-1 second^-1, Koff_RanGTP_Carrier_binding = 1 second^-1
5. NTF2_FRanGDP Unbinding: NTF2_Cytosol [Cytosol] + FRanGDP_Cytosol [Cytosol] <=> FNTF2_RanGDP_Cytosol [Cytosol]
   rate = (Kon_NTF2_RanGDP_binding * NTF2_Cytosol * FRanGDP_Cytosol + -Koff_NTF2_RanGDP_binding * FNTF2_RanGDP_Cytosol) * Cytosol
   with Kon_NTF2_RanGDP_binding = 100 1000*dimensionless metre^3 mole^-1 second^-1, Koff_NTF2_RanGDP_binding = 2.5 second^-1
6. RanBP1 bindingF: FCarrier_RanGTP_Cytosol [Cytosol] + RanBP1_Cytosol [Cytosol] <=> FRanBP1_Carrier_RanGTP_Cytosol [Cytosol]
   rate = (Kon_RanBP1_binding * FCarrier_RanGTP_Cytosol * RanBP1_Cytosol + -Koff_RanBP1_binding * FRanBP1_Carrier_RanGTP_Cytosol) * Cytosol
   with Kon_RanBP1_binding = 100 1000*dimensionless metre^3 mole^-1 second^-1, Koff_RanBP1_binding = 0.5 second^-1
7. NTF2_FRanGDP unbinding: FNTF2_RanGDP_Nucleus [Nucleus] <=> NTF2_Nucleus [Nucleus] + FRanGDP_Nucleus [Nucleus]
   rate = (Koff_NTF2_RanGDP_unbinding * FNTF2_RanGDP_Nucleus + -Kon_NTF2_RanGDP_unbinding * NTF2_Nucleus * FRanGDP_Nucleus) * Nucleus
   with Koff_NTF2_RanGDP_unbinding = 2.5 second^-1, Kon_NTF2_RanGDP_unbinding = 100 1000*dimensionless metre^3 mole^-1 second^-1
8. Microinj: (nothing) => FRanGDP_Cytosol [Cytosol]
   modifier: Pipet_Cytosol [Cytosol]
   rate = ar_for_Microinj * Cytosol * 1
9. FRanGDP to FRanGTP: FRanGDP_Nucleus [Nucleus] <=> FRanGTP_Nucleus [Nucleus]
   modifiers: RCC1_Nucleus [Nucleus] (raises the rate), NTF2_RanGDP_Nucleus [Nucleus] (lowers the rate), RanGDP_Nucleus [Nucleus]
   rate = 0.75 * RCC1Kcat * RCC1_Nucleus * FRanGDP_Nucleus * 1 / (RCC1Km + FRanGDP_Nucleus + NTF2_RanGDP_Nucleus) * Nucleus
   with RCC1Kcat = 8.5 second^-1, RCC1Km = 1.1 0.001*dimensionless metre^-3 mole
   GO:0042325
10. RanGTP dephosphorylation: RanGTP_Cytosol [Cytosol] <=> RanGDP_Cytosol [Cytosol]
   modifier: RanGAP_Cytosol [Cytosol] (raises the rate)
   rate = Vmax_RanGTP_dephosphorylation_RanGTP_dephosphorylation * RanGTP_Cytosol * 1 / (Km_RanGTP_dephosphorylation + RanGTP_Cytosol) * Cytosol
   with Km_RanGTP_dephosphorylation = 0.43 0.001*dimensionless metre^-3 mole
   GO:0016311
11. RanGTP Carrier binding: RanGTP_Nucleus [Nucleus] + Carrier_Nucleus [Nucleus] <=> Carrier_RanGTP_Nucleus [Nucleus]
   rate = (Kon_RanGTP_Carrier_binding * RanGTP_Nucleus * Carrier_Nucleus + -Koff_RanGTP_Carrier_binding * Carrier_RanGTP_Nucleus) * Nucleus
   with Kon_RanGTP_Carrier_binding = 100 1000*dimensionless metre^3 mole^-1 second^-1, Koff_RanGTP_Carrier_binding = 1 second^-1
12. NTF2_RanGDP Unbinding: RanGDP_Cytosol [Cytosol] + NTF2_Cytosol [Cytosol] <=> NTF2_RanGDP_Cytosol [Cytosol]
   rate = (Kon_NTF2_RanGDP_binding * RanGDP_Cytosol * NTF2_Cytosol + -Koff_NTF2_RanGDP_binding * NTF2_RanGDP_Cytosol) * Cytosol
   with Kon_NTF2_RanGDP_binding = 100 1000*dimensionless metre^3 mole^-1 second^-1, Koff_NTF2_RanGDP_binding = 2.5 second^-1
13. dephosphorylation: RanBP1_Carrier_RanGTP_Cytosol [Cytosol] <=> RanGDP_Cytosol [Cytosol] + Carrier_Cytosol [Cytosol] + RanBP1_Cytosol [Cytosol]
   modifier: RanGAP_Cytosol [Cytosol] (raises the rate)
   rate = Vmax_dephosphorylation_dephosphorylation * RanBP1_Carrier_RanGTP_Cytosol * 1 / (Km_dephosphorylation + RanBP1_Carrier_RanGTP_Cytosol) * Cytosol
   with Km_dephosphorylation = 0.43 0.001*dimensionless metre^-3 mole
   GO:0016311
14. RanGDP to RanGTP: RanGDP_Nucleus [Nucleus] <=> RanGTP_Nucleus [Nucleus]
   modifiers: RCC1_Nucleus [Nucleus] (raises the rate), NTF2_RanGDP_Nucleus [Nucleus] (lowers the rate)
   rate = 0.75 * RCC1Kcat * RCC1_Nucleus * RanGDP_Nucleus * 1 / (RCC1Km + RanGDP_Nucleus + NTF2_RanGDP_Nucleus) * Nucleus
   with RCC1Kcat = 8.5 second^-1, RCC1Km = 1.1 0.001*dimensionless metre^-3 mole
   GO:0042325
15. NTF2_RAN_Nuc_Exchange: 4 NTF2_RanGDP_Nucleus [Nucleus] <=> 4 NTF2_Nucleus [Nucleus] + RanGDP_Nucleus [Nucleus] + 3 RanGTP_Nucleus [Nucleus]
   modifier: RCC1_Nucleus [Nucleus] (raises the rate)
   rate = 0.25 * RCC1Kcat * RCC1_Nucleus * NTF2_RanGDP_Nucleus * 1 / (RCC1Km + RanGDP_Nucleus + NTF2_RanGDP_Nucleus) * Nucleus
   with RCC1Kcat = 8.5 second^-1, RCC1Km = 1.1 0.001*dimensionless metre^-3 mole
16. NTF2_RanGDP unbinding: NTF2_RanGDP_Nucleus [Nucleus] <=> RanGDP_Nucleus [Nucleus] + NTF2_Nucleus [Nucleus]
   rate = (Koff_NTF2_RanGDP_unbinding * NTF2_RanGDP_Nucleus + -Kon_NTF2_RanGDP_unbinding * RanGDP_Nucleus * NTF2_Nucleus) * Nucleus
   with Koff_NTF2_RanGDP_unbinding = 2.5 second^-1, Kon_NTF2_RanGDP_unbinding = 100 1000*dimensionless metre^3 mole^-1 second^-1
17. Carrier RanGTP binding: RanGTP_Cytosol [Cytosol] + Carrier_Cytosol [Cytosol] <=> Carrier_RanGTP_Cytosol [Cytosol]
   rate = (Kon_Carrier_RanGTP_binding * RanGTP_Cytosol * Carrier_Cytosol + -Koff_Carrier_RanGTP_binding * Carrier_RanGTP_Cytosol) * Cytosol
   with Kon_Carrier_RanGTP_binding = 0 1000*dimensionless metre^3 mole^-1 second^-1, Koff_Carrier_RanGTP_binding = 0 second^-1
   GO:0008536
18. NTF2_FRAN_Nuc_Exchange: 4 FNTF2_RanGDP_Nucleus [Nucleus] <=> 4 NTF2_Nucleus [Nucleus] + 3 FRanGTP_Nucleus [Nucleus] + FRanGDP_Nucleus [Nucleus]
   modifiers: RCC1_Nucleus [Nucleus] (raises the rate), NTF2_RanGDP_Nucleus [Nucleus], RanGDP_Nucleus [Nucleus] (lowers the rate)
   rate = 0.25 * RCC1Kcat * RCC1_Nucleus * FNTF2_RanGDP_Nucleus * 1 / (RCC1Km + RanGDP_Nucleus + FNTF2_RanGDP_Nucleus) * Nucleus
   with RCC1Kcat = 8.5 second^-1, RCC1Km = 1.1 0.001*dimensionless metre^-3 mole
19. RanBP1 binding: RanBP1_Cytosol [Cytosol] + Carrier_RanGTP_Cytosol [Cytosol] <=> RanBP1_Carrier_RanGTP_Cytosol [Cytosol]
   rate = (Kon_RanBP1_binding * RanBP1_Cytosol * Carrier_RanGTP_Cytosol + -Koff_RanBP1_binding * RanBP1_Carrier_RanGTP_Cytosol) * Cytosol
   with Kon_RanBP1_binding = 100 1000*dimensionless metre^3 mole^-1 second^-1, Koff_RanBP1_binding = 0.5 second^-1
   GO:0008536
20. Carrier_RanGTP flux: Carrier_RanGTP_Cytosol [Cytosol] <=> Carrier_RanGTP_Nucleus [Nucleus]
   rate = Carrier_RanGTP_Kperm * (Carrier_RanGTP_Cytosol + -Carrier_RanGTP_Nucleus) * Nuc_membrane
   with I = 0 dimensionless ampere metre^-2, Carrier_RanGTP_Kperm = 0.173333 1e-06*dimensionless metre second^-1
   GO:0005487
21. NTF2 flux: NTF2_Cytosol [Cytosol] <=> NTF2_Nucleus [Nucleus]
   rate = NTF2_Kperm * (NTF2_Cytosol + -NTF2_Nucleus) * Nuc_membrane
   with I = 0 dimensionless ampere metre^-2, NTF2_Kperm = 3.73333 1e-06*dimensionless metre second^-1
   GO:0005487
22. NTF2_RanGDP flux: NTF2_RanGDP_Cytosol [Cytosol] <=> NTF2_RanGDP_Nucleus [Nucleus]
   rate = NTF2_RanGDP_Kperm * (NTF2_RanGDP_Cytosol + -NTF2_RanGDP_Nucleus) * Nuc_membrane
   with I = 0 dimensionless ampere metre^-2, NTF2_RanGDP_Kperm = 3.73333 1e-06*dimensionless metre second^-1
   GO:0005487
23. Carrier flux: Carrier_Cytosol [Cytosol] <=> Carrier_Nucleus [Nucleus]
   rate = Carrier_Kperm * (Carrier_Cytosol + -Carrier_Nucleus) * Nuc_membrane
   with I = 0 dimensionless ampere metre^-2, Carrier_Kperm = 1.86667 1e-06*dimensionless metre second^-1
   GO:0005487
24. FRanGDP flux: FRanGDP_Cytosol [Cytosol] <=> FRanGDP_Nucleus [Nucleus]
   rate = RanGDP_Kperm * (FRanGDP_Cytosol + -FRanGDP_Nucleus) * Nuc_membrane
   with I = 0 dimensionless ampere metre^-2, RanGDP_Kperm = 0 1e-06*dimensionless metre second^-1
   GO:0005487
25. Carrier_FRanGTP flux: FCarrier_RanGTP_Cytosol [Cytosol] <=> FCarrier_RanGTP_Nucleus [Nucleus]
   rate = Carrier_RanGTP_Kperm * (FCarrier_RanGTP_Cytosol + -FCarrier_RanGTP_Nucleus) * Nuc_membrane
   with I = 0 dimensionless ampere metre^-2, Carrier_RanGTP_Kperm = 0.173333 1e-06*dimensionless metre second^-1
   GO:0005487
26. FNTF2_RanGDP flux: FNTF2_RanGDP_Cytosol [Cytosol] <=> FNTF2_RanGDP_Nucleus [Nucleus]
   rate = NTF2_RanGDP_Kperm * (FNTF2_RanGDP_Cytosol + -FNTF2_RanGDP_Nucleus) * Nuc_membrane
   with I = 0 dimensionless ampere metre^-2, NTF2_RanGDP_Kperm = 3.73333 1e-06*dimensionless metre second^-1
   GO:0005487
27. FRanGTP flux: FRanGTP_Cytosol [Cytosol] <=> FRanGTP_Nucleus [Nucleus]
   rate = RanGTP_Kperm * (FRanGTP_Cytosol + -FRanGTP_Nucleus) * Nuc_membrane
   with I = 0 dimensionless ampere metre^-2, RanGTP_Kperm = 0 1e-06*dimensionless metre second^-1
   GO:0005487
28. RanGDP flux: RanGDP_Cytosol [Cytosol] <=> RanGDP_Nucleus [Nucleus]
   rate = RanGDP_Kperm * (RanGDP_Cytosol + -RanGDP_Nucleus) * Nuc_membrane
   with I = 0 dimensionless ampere metre^-2, RanGDP_Kperm = 0 1e-06*dimensionless metre second^-1
   GO:0005487
29. RanGTP flux: RanGTP_Cytosol [Cytosol] <=> RanGTP_Nucleus [Nucleus]
   rate = RanGTP_Kperm * (RanGTP_Cytosol + -RanGTP_Nucleus) * Nuc_membrane
   with I = 0 dimensionless ampere metre^-2, RanGTP_Kperm = 0 1e-06*dimensionless metre second^-1
   GO:0005487

Rules and equations
- Vmax_RanGTP_dephosphorylation_FRanGTP_dephosphorylation = RanGAP_Kcat_FRanGTP_dephosphorylation * RanGAP_Cytosol
- Vmax_dephosphorylation_dephosphorylationF = RanGAP_Cytosol * RanGAP_Kcat_dephosphorylationF
- Vmax_RanGTP_dephosphorylation_RanGTP_dephosphorylation = RanGAP_Kcat_RanGTP_dephosphorylation * RanGAP_Cytosol
- Vmax_dephosphorylation_dephosphorylation = RanGAP_Cytosol * RanGAP_Kcat_dephosphorylation
- ar_for_Microinj = {kinj * 0.00166113 * Pipet_Cytosol if time > start and time < start + tau; otherwise 0}

Parameters
RanGAP_Kcat_FRanGTP_dephosphorylation = 6 second^-1; RanGAP_Kcat_dephosphorylationF = 6 second^-1; RanGAP_Kcat_RanGTP_dephosphorylation = 6 second^-1; RanGAP_Kcat_dephosphorylation = 6 second^-1; kinj = 25 second^-1; start = 1 second; tau = 0.4 second